Air Pollutants, Occupational
Macaca fascicularis, Comparative Toxicogenomics Database, MeSH D000395

Air Pollutants, Occupational results in decreased expression of mRNA:
- ABCA13, ACTN2, ADAT2, ANK2, CYP1B1, GPATCH2, GRAP, HEY2, HNRNPD, KCNH2, KCNV1, KIZ, KLKB1, NRGN, OVOS2P, SLITRK6, STEAP2, TEX12, TMEFF2, ZNF738 (PMID 19936710)

Air Pollutants, Occupational results in increased expression of mRNA:
- AXIN2, CFLAR, CHI3L1, CHIT1, DGKB, EML5, H2BC4, NHSL1, PIAS2, SRSF4, TMED6, TRIM2, XIST (PMID 19936710)
